Organism: Agaricus bisporus (White button mushroom)

Sub-pathway: 5-aminolevulinate from glycine
Step 1 of 1: 5-aminolevulinate synthase, mitochondrial, gene hem1, UniProt Q92403, EC 2.3.1.37
  succinyl-CoA + glycine + H(+) = 5-aminolevulinate + CO2 + CoA [RHEA:12921]
  Cofactors: pyridoxal 5'-phosphate
  Location: Mitochondrion matrix
  Evidence for the pathway: by similarity

Pathway: protoporphyrin-IX biosynthesis (porphyrin-containing compound metabolism) in Agaricus bisporus (White button mushroom).
